Complex: NAA10-NAA16 complex
Species: Homo sapiens
Database: CORUM
Description: The NAA10-NAA16 complex acetylates NatA-type N-termini in vitro. Specific knockdown of NAA16 induces cell death, suggesting an essential role for NAA16 in human cells.
Functions: N-terminal protein amino acid acetylation
Cell line: HEK293 cells
Purification: coimmunoprecipitation
Reference: PMID 19480662

Subunits (2):
- NAA16 (N-alpha-acetyltransferase 16, NatA auxiliary subunit): N-alpha-acetyltransferase 16, NatA auxiliary subunit
- NAA10 (N-alpha-acetyltransferase 10, NatA catalytic subunit): N-alpha-acetyltransferase 10
